One subsystem of OptFlux repository model iFap484, a genome-scale metabolic model of Faecalibacterium prausnitzii: 1 reaction.

Boundary reactions, boundary, both ways: Cu2+_Cu.

Subsystem: Copper/Exchange